Pathway figure: The electroactive co-culture sensing system (e−COSENS)
Paper: Synthetic microbial co-cultures for modular bioelectronic sensing in diverse environments. Siliang Li, et al. bioRxiv. 2025 Sep 24;NA(NA). PMC12485802, F1

Caption: The e−COSENS system comprises a “sender” and a “receiver” bacterial strain. The sender synthesizes 1,4-dihydroxy-2-naphthoic acid (DHNA, precursor of vitamin K2) from the substrate chorismate through the seven-enzyme Men pathway. The menD gene was knocked out from the genome and expressed on plasmids under the control of analyte-inducible promoters to conditionally turn on DHNA biosynthesis for sensing purposes. The menA gene was also knocked out to prevent the prenylation of DHNA by prenyl diphosphate (PP). The secreted DHNA activates extracellular electron transfer (EET) in the receiver strain by mediating electron cycling between the membrane-bound type-II NADH:quinone oxidoreductase Ndh2 and the terminal electron acceptors, such as iron(III) oxide or an electrode. This results in the generation of electrical signals. The present system uses Lactiplantibacillus plantarum as the receiver strain
